Hypothetical regulatory mechanism of SNX10 on amino-acid metabolism through CMA pathway and its effect on tumor progression by mTORC1 activation
Sorting nexin 10 controls mTOR activation through regulating amino-acid metabolism in colorectal cancer. Yunchen Le, et al. Cell Death Dis. 2018 Jun;9(6):666. PMC5986761, Fig. 7

Candidate Homo sapiens genes, from OCR of the figure and alias matching: MTOR, HSPA8, RPTOR, SNX10
